An enzyme

Reaction
5-nitroanthranilate + H2O = 5-nitrosalicylate + NH3

Reactions in KEGG
5-Nitroanthranilate + H2O <=> 5-Nitrosalicylate + Ammonia (R09661)

Substrates
5-nitroanthranilate; H2O

Products
5-nitrosalicylate; NH3

This enzyme is 5-nitroanthranilic acid aminohydrolase.
EC 3.5.99.8
Class: Hydrolases > Acting on carbon-nitrogen bonds, other than peptide bonds > In other compounds
Systematic name: 5-nitroanthranilate amidohydrolase
Also called: naaA (gene name); 5NAA deaminase

Comment
The enzyme catalyses the initial step in biodegradation of 5-nitroanthranilic acid by Bradyrhizobium sp. strain JS329.

Orthologs
5-nitroanthranilic acid aminohydrolase (naaA, K20763)

History
EC 3.5.99.8 created 2011

References
Qu Y and Spain JC. Biodegradation of 5-nitroanthranilic acid by Bradyrhizobium sp. strain JS329. Appl Environ Microbiol 76:1417-22 (2010) PMID:20081004
